RBL2 (Homo sapiens): relations recorded in Comparative Toxicogenomics Database
Gene-to-gene relations here were derived automatically, often by joining two papers through a shared chemical. They need not mean that one gene acts on the other.

RBL2 changes the state of MAPK9 [PMID 15585644]; PARP1 [PMID 15585644].
RBL2 has its expression controlled by CYP3A4 [PMID 33884520]; PIK3CA [PMID 20453058]; RB1.
RBL2 has its state changed by ABCB1 [PMID 15861398, 16537896]; ABCG2 [PMID 16537896, 19232821]; ADIPOQ [PMID 19081562, 29389661]; AKR1B1 [PMID 16537896, 37257577]; AKR1C3 [PMID 19010312, 20036328, 29389661]; ALDH1A1 [PMID 16206244, 27793605]; ALDH1A2 [PMID 10862743, 12547725, 16166285, 16206244, 16368932, 16818722 and 4 more]; ALDH1A3 [PMID 16206244, 16207763, 16836633, 17473173, 17526768, 18831967 and 1 more]; AQP7 [PMID 11972053, 32406909]; AQP9 [PMID 11972053, 19341753, 32406909]; AS3MT [PMID 28537708, 32406909]; BMP15 [PMID 22366471, 29389661]; BMP2 [PMID 23313114, 29389661]; CCND3 [PMID 9144196, 11157749]; CDK6 [PMID 9144196, 11157749, 12006580, 12435635, 19369195, 19413330 and 15 more]; CGA [PMID 19501113, 20378682, 22451503, 29389661]; CGB3 [PMID 8263139, 18191855, 19368227, 20130263, 22429990, 22461451 and 2 more]; CGB5 [PMID 8263139, 18191855, 19368227, 20130263, 22429990, 22461451 and 2 more]; CGB8 [PMID 8263139, 18191855, 19368227, 20130263, 22429990, 22461451 and 2 more]; COMT [PMID 15288375, 29389661]; CTSL [PMID 23968587, 32406909]; CYP19A1 [PMID 9435150, 16024248, 16030167, 16054388, 16569475, 21259292 and 4 more]; CYP1A1 [PMID 29389661, 31374317]; CYP26A1 [PMID 16206244, 18059332]; CYP26B1 [PMID 16206244, 29379198].
RBL2 has its state changed by CYP2A6 [PMID 16862215]; CYP2C19 [PMID 9714305, 29389661]; ESR1 [PMID 16061840, 29389661]; ESRRA [PMID 20351196, 29389661]; FGF8 [PMID 29389661]; FGF9 [PMID 22798350, 29389661]; FSHB [PMID 8263139, 17028438, 18535249, 19081562, 19501113, 22067323 and 12 more]; GDF9 [PMID 22366471, 29389661]; GSTO1 [PMID 16930657, 32406909]; HCAR2 [PMID 16206244, 16386710]; HCAR3 [PMID 16206244, 16386710]; HMOX1 [PMID 16206244, 21660147]; HSD17B1 [PMID 16054388, 18855374, 29389661]; HSD17B12 [PMID 16166196, 17280614, 17641292, 29389661]; HSD17B2 [PMID 16054388, 29389661]; HSD17B4 [PMID 16054388, 29389661]; HSD17B7 [PMID 16054388, 29389661]; IGF1 [PMID 17656051, 19081562, 21239528, 21315524, 22798350, 23152920 and 2 more]; IGF2 [PMID 24055520, 29389661]; IL2; LHB [PMID 8263139, 19394185, 23433069, 29389661]; NAMPT [PMID 23315983, 29389661]; PNP [PMID 12928150, 19248796, 32406909]; PPARG [PMID 16206244]; PRL [PMID 2943108, 12650681, 29389661].
RBL2 has its state changed by PTGDS [PMID 16206244, 16386710]; PTGS1 [PMID 16206244, 16386710]; RDH10 [PMID 16206244, 16982809]; SDR16C5 [PMID 16206244, 27793605]; SLC22A4 [PMID 16537896, 37453608]; SLC22A5 [PMID 16537896, 37453608]; SLC29A4 [PMID 16537896, 37453608]; SLC9A1 [PMID 16537896]; SLCO1B1 [PMID 16479312, 32406909]; SULT1E1 [PMID 29389661]; TGFB1 [PMID 12417722, 18635743, 29389661]; TNF [PMID 16030167, 29389661].
RBL2 is affected by 17beta-estradiol [PMID 19619570, 29389661, 31614463, 32145629]; 17beta-hydroxy-17-methylestra-4,9,11-trien-3-one [PMID 28751236]; 2,3,7,8-tetrachlorodibenzodioxine [PMID 19619570, 21215274, 23152189, 33387578]; 4,4'-sulfonyldiphenol [PMID 28751236]; 4-hydroxynon-2-enal [PMID 12419474]; 4-hydroxyphenyl retinamide [PMID 15059897]; Aflatoxin B2 alpha [PMID 30157460]; CD437 [PMID 15059897]; CGP 52608 [PMID 28238834]; Clasto-Lactacystin beta-lactone [PMID 16936753]; FR900359 [PMID 37730182]; N(alpha)-methyl-L-tryptophan [PMID 31054353]; Nicotine [PMID 16862215]; Resveratrol [PMID 23557933]; all-trans-retinoic acid [PMID 15059897, 16206244, 16936753]; aristolochic acid A [PMID 33212167]; arsenite(3-) [PMID 32406909]; atrazine [PMID 18585445]; avobenzone [PMID 31016361]; benzo[a]pyrene [PMID 27901495]; bisphenol A [PMID 28751236]; cadmium dichloride [PMID 33129824]; caffeine [PMID 35688186]; calcitriol [PMID 14729647]; calmidazolium [PMID 15708436].
RBL2 is affected by calyculin a [PMID 12621062]; cannabidiol [PMID 30096889]; cisplatin [PMID 27392435]; cobalt dichloride [PMID 19320972]; copper(II) sulfate [PMID 19549813]; coumestrol [PMID 19167446]; cyclosporin A [PMID 20106945]; doxorubicin [PMID 16537896, 25896364, 37062353]; ethyl methanesulfonate [PMID 23649840]; formaldehyde [PMID 23649840]; hydrogen peroxide [PMID 12419474, 12621062, 18951874]; lamivudine [PMID 15784690]; leflunomide [PMID 28988120]; methyl methanesulfonate [PMID 23649840]; okadaic acid [PMID 12621062]; palbociclib [PMID 20100483, 20473330, 22094256, 26174628]; paracetamol [PMID 18544908, 29067470, 33387578]; potassium chromate [PMID 22714537]; ritonavir [PMID 19386116]; silver(1+) nitrate [PMID 22831968]; sirolimus [PMID 10373522, 12417722]; sunitinib [PMID 31533062]; tamoxifen [PMID 12866041]; tert-butyl hydroperoxide [PMID 12419474]; testosterone enanthate [PMID 17440010].
RBL2 is affected by urethane [PMID 28818685]; zidovudine [PMID 15784690].
RBL2 is in a complex with AR; CCNA2; CCNB1; CDC25A; CDC6; CDK1; CDK2; E2F4 [PMID 12096339, 12789259, 14681455, 17671431, 23842645, 35082292]; ESR1; G3BP1; PCNA; PPP2CA; RORA.